Visualization of GO terms and DETs connected to the development of HFs in sheep
Unlocking the genetic secrets of Dorper sheep: insights into wool shedding and hair follicle development. Xiaochun Yuan, et al. Front Vet Sci. 2024;11(NA). PMC11670804, F5

Visualization of GO terms and DETs connected to the development of HFs in sheep. (A) Gene network diagram of biological process (BP) terms during HF morphogenesis in sheep. Red indicates joint effects across multiple BP terms, whereas blue indicates effects in a single BP term. The transcript numbers corresponding to the genes are listed in Supplementary Table S8. (B) Network visualization of Kyoto Encyclopedia of Genes and Genomes (KEGG) pathways and their associated genes during HF morphogenesis in sheep. (C) Occurrence of signaling pathways, including Wnt, Notch, PPAR, estrogen, metabolic pathway, cAMP, PI3K-Akt, necroptosis, and vascular smooth muscle contraction, during sheep wool follicle morphogenesis. GO and KEGG functional enrichment analyses on pathways potentially related to sheep HF growth and development at various phases. The visual network diagram is displayed in Supplementary Figure S1

Automatic matches of the figure's words to Homo sapiens gene names (unchecked): ZDHHC21, SOX9, LDB1, CBX7, ACADM, FADS2, PDE4C, LRP4, DBI, LSS, GGCT, AFMID, NGFR, RPE, PLD1, TXNIP, SMAD4, ROCK2, TMEM9, PRKCH, NFATC1, DSG4, PLCB2, ADO, ANXA1, SFN, ALOX15B, EP300, KRT17, PRKCD, HOXC13, NCOR2, KRT23, MAML2, FOS, KRT33A, KRT27, NLRP3, SMARCA4, TGM3, ADAM9, CFLAR
